Transcription
Mus musculus, MitoCarta3.0 (Rath et al. 2021, PMID:33174596)

Parent terms: is a mtRNA metabolism

Members (9):
- Mrpl12 (mitochondrial ribosomal protein L12): (matrix)
- Mterf1a (mitochondrial transcription termination factor 1a): (matrix)
- Mterf1b (mitochondrial transcription termination factor 1b): (matrix)
- Mtres1 (mitochondrial transcription rescue factor 1): (matrix)
- Polrmt (polymerase (RNA) mitochondrial (DNA directed)): (matrix)
- Tefm (transcription elongation factor, mitochondrial): (matrix)
- Tfam (transcription factor A, mitochondrial): (matrix)
- Tfb2m (transcription factor B2, mitochondrial): (matrix)
- Top1mt (DNA topoisomerase 1, mitochondrial): (matrix)
